AGP1 (SGD:S000000530)
Organism: Saccharomyces cerevisiae S288C
Type: Gene Ontology causal activity model

Annotated activities:
- AGP1 has L-proline transmembrane transporter activity [PMID 14968425]
- AGP1 has amino acid transmembrane transporter activity [PMID 10654085]
- AGP1 acts in serine import across plasma membrane [PMID 32845888]
- AGP1 acts in amino acid transport [PMID 10654085]
- AGP1 acts in transmembrane transport [PMID 10654085]
Other statements:
- AGP1 (located in endoplasmic reticulum) [PMID 26928762]
- AGP1 (located in plasma membrane) [PMID 27226538]